Regulon: Rob regulon
Species: Escherichia coli K-12 MG1655
Database: RegulonDB 14.5
Description: Rob is a transcriptional dual regulator. Its N-terminal domain shares 49% identity with MarA and SoxS. These proteins activate a common set of about 50 target genes the marA/soxS/rob regulon, involved in antibiotic resistance superoxide resistance and tolerance to organic solvents and heavy metals. The activity of each protein is induced by different signals: the activity of Rob is increased with dipyridyl, bile salts, or decanoate and the activities of MarA and SoxS are increased by the aromatic weak acid salicylate and oxidative stress respectively.
Encoded by: rob
Also called: RobA; CbpB; Rob; right origin-binding protein
Active forms: Rob
Regulator type: transcription factor
Targets: 53 genes (40 activated, 12 repressed, 0 both)
Site symmetry: asymmetric
Sequences: binding site in capitals, flanks in lower case

Regulated transcription units and genes:
- ybjC-nfsA-rimK-ybjN (promoter ybjCp, sigma70): ybjC, DUF1418 domain-containing protein YbjC; nfsA, NADPH-dependent nitro/quinone reductase NfsA; rimK, ribosomal protein S6 modification protein; ybjN, protein YbjN
    activator, site ttaattgctaAAAGCTATAACTGTTAAACAcaatacagtg at -40.5 from the transcription start; weak evidence (a person inferred or reviewed a computer inference of sequence function based on similarity to a consensus sequence.; gene expression analysis). PMID 12067348
- acnA (promoter acnAp2, sigma70): acnA, aconitate hydratase 1
    activator, site aaggtttctcCTCTTTTATCAATTTGGGTTgttatcaaat at -51.5 from the transcription start; weak evidence (a person inferred or reviewed a computer inference of sequence function based on similarity to a consensus sequence.; gene expression analysis). PMID 12067348
- nfsB (promoter nfsBp, sigma70): nfsB, NAD(P)H-dependent nitroreductase NfsB
    activator, site gcggaaatctATAGCGCATTTTTCTCGCTTaccatttctc at -43.5 from the transcription start; weak evidence (a person inferred or reviewed a computer inference of sequence function based on similarity to a consensus sequence.; gene expression analysis). PMID 12067348
- fumC (promoter fumCp1, sigma70): fumC, fumarase C
    activator, site gtttttttacATGGCACGAAAGACCAAACAtttgttatca at -35.5 from the transcription start; strong evidence (binding of purified proteins; gene expression analysis; inferred from expression pattern). PMID 22465792, 8626315
- rob (promoter robp): rob, DNA-binding transcriptional dual regulator Rob
    repressor, site actgaatgctAAAACAGCAAAAAATGCTATtatccaatta at -19.5 from the transcription start; strong evidence (a person inferred or reviewed a computer inference of sequence function based on similarity to a consensus sequence.; binding of purified proteins; gene expression analysis; high-throughput dna affinity purification (dap) sequencing). PMID 16478729, 34824476
- acrZ (promoter acrZp, sigma70): acrZ, multidrug efflux pump accessory protein AcrZ
    activator, site cgcaaagctgACCGCACAAAAGGGGAGTGCttttctgtgc at -40.5 from the transcription start; weak evidence (inferred by a human based on computational evidence; gene expression analysis). PMID 23010927
- map-glnD-dapD: map, methionine aminopeptidase; glnD, protein-PII uridylyltransferase/uridylyl-removing enzyme; dapD, tetrahydrodipicolinate succinylase
    activator, site aaaaccttcaGTGGCACGTTTGGCGAAATTcagaatgatt at -101.0 from the first gene; weak evidence (automated inference based on similarity to consensus sequences; gene expression analysis). PMID 12067348
- mdaB: mdaB, NADPH:quinone oxidoreductase MdaB
    activator, site cgcaaaagacTTTGCACATTTTGCTAATTTcaccgtaccg at -68.0 from the first gene; weak evidence (automated inference based on similarity to consensus sequences; gene expression analysis; high-throughput dna affinity purification (dap) sequencing). PMID 12067348, 34824476
- yhbW: yhbW, putative luciferase-like monooxygenase YhbW
    activator, site gcctaagtaaATAGCTCACTTTGTTAACAActttaactac at -66.0 from the first gene; weak evidence (automated inference based on similarity to consensus sequences; gene expression analysis). PMID 12067348
- aldA (promoter aldAp, sigma70): aldA, aldehyde dehydrogenase A
    activator, site gcgatggaaaGTCGCTCGTTACGTTAAAAAttgcccgttt at -161.0 from the transcription start; weak evidence (automated inference based on similarity to consensus sequences; gene expression analysis). PMID 12067348
- micF (promoter micFp2, sigma38): micF, small regulatory RNA MicF
    activator, site aagtatttgaCAGCACTGAATGTCAAAACAaaaccttcac at -40.0 from the transcription start; strong evidence (a person inferred or reviewed a computer inference of sequence function based on similarity to a consensus sequence.; binding of purified proteins; gene expression analysis; high-throughput dna affinity purification (dap) sequencing). PMID 10802742, 34824476, 32412234
- acs: acs, acetyl-CoA synthetase (AMP-forming)
    repressor; weak evidence (gene expression analysis). PMID 33072717
- actP: actP, acetate/glycolate:cation symporter
    repressor; weak evidence (gene expression analysis). PMID 33072717
- astC: astC, succinylornithine transaminase
    repressor; weak evidence (gene expression analysis). PMID 33072717
- elaB (promoter elaBp, sigma38): elaB, tail-anchored inner membrane protein ElaB
    repressor; weak evidence (gene expression analysis). PMID 33072717
- fadBA (promoter fadBp, sigma70): fadB, multifunctional fatty acid oxidation complex subunit alpha; fadA, 3-ketoacyl-CoA thiolase
    repressor; weak evidence (gene expression analysis). PMID 33072717
- fadD: fadD, long-chain-fatty-acid—CoA ligase
    repressor; weak evidence (gene expression analysis). PMID 33072717
- fadL (promoter fadLp, sigma38): fadL, long-chain fatty acid outer membrane channel / bacteriophage T2 receptor
    repressor; weak evidence (gene expression analysis). PMID 33072717
- yiaG (promoter yiaGp, sigma38): yiaG, putative DNA-binding transcriptional regulator YiaG
    repressor; weak evidence (gene expression analysis). PMID 33072717
- yhbO: yhbO, protein/nucleic acid deglycase 2
    repressor; weak evidence (gene expression analysis). PMID 33072717
- yjcH: yjcH, DUF485 domain-containing inner membrane protein YjcH
    repressor; weak evidence (gene expression analysis). PMID 33072717
- chaC (promoter chaCp, sigma54): chaC, glutathione-specific γ-glutamylcyclotransferase
    activator; weak evidence (gene expression analysis). PMID 33072717
- glgS: glgS, surface composition regulator
    activator; weak evidence (gene expression analysis). PMID 33072717
- narG: narG, nitrate reductase A subunit α
    activator; weak evidence (electrophoretic mobility shift assay with purified protein evidence; gene expression analysis; quantitative reverse transcription polymerase chain reaction evidence). PMID 33072717, 36178515
- mdtD: mdtD, putative multidrug efflux pump MdtD
    activator; weak evidence (gene expression analysis). PMID 33072717
- ybiT: ybiT, ATP-binding protein YbiT
    activator; weak evidence (gene expression analysis). PMID 33072717
- ydcL: ydcL, DUF3313 domain-containing lipoprotein YdcL
    activator; weak evidence (gene expression analysis). PMID 33072717
- yacH: yacH, DUF3300 domain-containing protein YacH
    activator; weak evidence (gene expression analysis). PMID 33072717
- acrAB (promoter acrAp, sigma70): acrA, multidrug efflux pump membrane fusion lipoprotein AcrA; acrB, multidrug efflux pump RND permease AcrB
    activator; strong evidence (binding of purified proteins; gene expression analysis). PMID 12791142
- nfo (promoter nfop, sigma70): nfo, endonuclease IV
    activator, site tcaaagcgtcATCGCATAAACCACTACATCttgctcctgt at -38.5 from the transcription start; weak evidence (a person inferred or reviewed a computer inference of sequence function based on similarity to a consensus sequence.; gene expression analysis). PMID 10564485, 7896685
- micF (promoter micFp1, sigma70): micF, small regulatory RNA MicF
    activator, site aagtatttgaCAGCACTGAATGTCAAAACAaaaccttcac at -40.0 from the transcription start; strong evidence (a person inferred or reviewed a computer inference of sequence function based on similarity to a consensus sequence.; binding of purified proteins; gene expression analysis; high-throughput dna affinity purification (dap) sequencing). PMID 10802742, 34824476, 32412234
- sodA (promoter sodAp, sigma70): sodA, superoxide dismutase (Mn)
    activator, site tacgaaaagtACGGCATTGATAATCATTTTcaatatcatt at -40.5 from the transcription start; weak evidence (a person inferred or reviewed a computer inference of sequence function based on similarity to a consensus sequence.). PMID 7896685
- marRAB (promoter marRp, sigma70): marR, DNA-binding transcriptional repressor MarR; marA, DNA-binding transcriptional dual regulator MarA; marB, multiple antibiotic resistance protein MarB
    activator, site acttgaaccgATTTAGCAAAACGTGGCATCggtcaattca at -61.5 from the transcription start; confirmed evidence (binding of purified proteins; a person inferred or reviewed a computer inference of sequence function based on similarity to a consensus sequence.; site mutation; gene expression analysis; high-throughput dna affinity purification (dap) sequencing). PMID 10850996, 10564485, 9393706, 34824476
- zwf (promoter zwfp, sigma70): zwf, NADP+-dependent glucose-6-phosphate dehydrogenase
    activator, site gcttttcccgTAATCGCACGGGTGGATAAGcgtttacagt at -54.0 from the transcription start; strong evidence (binding of purified proteins; gene expression analysis). PMID 7896685, 8626315
- inaA (promoter inaAp, sigma70): inaA, putative lipopolysaccharide kinase InaA
    activator, site attcattaatACGACACGTTTCATTAAGATtttcctcagg at -41.5 from the transcription start; strong evidence (a person inferred or reviewed a computer inference of sequence function based on similarity to a consensus sequence.; binding of purified proteins; gene expression analysis). PMID 33072717, 10564485, 10850996
- ldtB (promoter ldtBp): ldtB, L,D-transpeptidase LdtB
    activator; weak evidence (gene expression analysis). PMID 10850996
- mltF (promoter mltFp, sigma70): mltF, membrane-bound lytic murein transglycosylase F
    activator; weak evidence (gene expression analysis). PMID 10850996
- aslB (promoter aslBp, sigma54): aslB, putative anaerobic sulfatase maturation enzyme AslB
    activator; weak evidence (gene expression analysis). PMID 10850996
- tolC-ygiBC (promoter tolCp4, sigma38): tolC, outer membrane channel TolC; ygiB, DUF1190 domain-containing protein YgiB; ygiC, peptide—spermidine ligase YgiC
    activator, site ttaacgccctATGGCACGTAACGCCAACCTtttgcggtag at -52.5 from the transcription start; weak evidence (automated inference based on similarity to consensus sequences; gene expression analysis). PMID 18673442, 11321589, 9473050
- tolC-ygiBC (promoter tolCp3): tolC, outer membrane channel TolC; ygiB, DUF1190 domain-containing protein YgiB; ygiC, peptide—spermidine ligase YgiC
    activator, site ttaacgccctATGGCACGTAACGCCAACCTtttgcggtag at -40.5 from the transcription start; weak evidence (automated inference based on similarity to consensus sequences; gene expression analysis). PMID 18673442, 11321589, 9473050
- rfaYZ (promoter waaYp, sigma70): waaY, lipopolysaccharide core heptose (II) kinase; waaZ, lipopolysaccharide core biosynthesis protein WaaZ
    activator, site ctaaaccgtgGCACAAATGGGCAATttatccatcg at -41.0 from the transcription start; weak evidence (a person inferred or reviewed a computer inference of sequence function based on similarity to a consensus sequence.; electrophoretic mobility shift assay with purified protein evidence; inferred from direct assay). PMID 40324004
- lpxC (promoter lpxCp2): lpxC, UDP-3-O-acyl-N-acetylglucosamine deacetylase
    effect not stated, site gggtttcgagGCTCTTTGTGCTAAActggcccgcc at -40.0 from the transcription start; weak evidence (a person inferred or reviewed a computer inference of sequence function based on similarity to a consensus sequence.; electrophoretic mobility shift assay with purified protein evidence; inferred from direct assay). PMID 40324004
- lpxL (promoter lpxLp): lpxL, lauroyl acyltransferase
    activator, site gcatgatataGCAATTATCGATAATtaacatccac at -40.0 from the transcription start; weak evidence (a person inferred or reviewed a computer inference of sequence function based on similarity to a consensus sequence.; electrophoretic mobility shift assay with purified protein evidence; inferred from direct assay). PMID 40324004
